Text mining of the figure suggests these Homo sapiens genes: NLRP3, AIM2, NLRP1, IL1B, IL18, NLRC4, GSDMD
Text mining of the figure suggests these Mus musculus genes: Nlrp3, Aim2, Il18, Nlrc4, Gsdmd

Caption: The canonical inflammasome pathway. Double-stranded DNA, bacterial toxins, membrane-damaging agents, toxoplasma gondii, bacterial flagella and other external stimulants can activate inflammasomes in cells and further recruit ASC and pro-caspase-1 to form inflammasome complex. Active caspase-1 cleaves GSDMD to produce GSDMD pores on the cell membrane; active caspase-1 can activate pro-IL-1β and pro-IL-18, and then IL-1β and IL- 18 are released from the GSDMD pores.
Paper: Pyroptosis, a New Breakthrough in Cancer Treatment. Dengqiang Wu, et al. Front Oncol. 2021;11:698811. PMC8350724, F1
Pathway figure: Pyroptosis, a New Breakthrough in Cancer Treatment
